PDE1B: pathway-derived functional interactions
Reactome functional interaction network. Organism: Homo sapiens.

PDE1B is functionally linked, without direction, to [same reaction] CALM3.